Ortholog: large subunit ribosomal protein LP2
KEGG ortholog K02943
Symbol: RP-LP2, RPLP2

Pathways:
- Ribosome (map03010)
- Coronavirus disease - COVID-19 (map05171)

Functional classification:
- KEGG Orthology (KO) > Brite Hierarchies > Protein families: genetic information processing > Ribosome
- Ribosome > Ribosomal proteins > Eukaryotes > Large subunit
- Ribosomal proteins [br01610.html] > Ribosomal proteins in prokaryotes and eukaryotes

Genes in model organisms:
- Homo sapiens (human): RPLP2
- Mus musculus (house mouse): Rplp2
- Drosophila melanogaster (fruit fly): RpLP2
- Caenorhabditis elegans (nematode): C37A2.7, rla-2
- Saccharomyces cerevisiae (budding yeast): RPP2B, RPP2A
- Arabidopsis thaliana (thale cress): AT2G27710, AT2G27720, AT3G28500, AT3G44590, AT5G40040
- Rattus norvegicus (rat): Rplp2l3, Rplp2, Rplp2l2
- Danio rerio (zebrafish): rplp2a, rplp2b
- Schizosaccharomyces pombe (fission yeast): rpp202, rpp201, rpp203
- Oryza sativa japonica (Japanese rice): 107275423, 107276117, 4326782, 4329540, 4338938, 9268174

Cross-references:
- COG: COG2058
- GO: 0022625

References:
- Odintsova TI et al. Characterization and analysis of posttranslational modifications of the human large cytoplasmic ribosomal subunit proteins by mass spectrometry and Edman sequencing. J Protein Chem 22:249-58 (2003) doi:10.1023/a:1025068419698
- Rich BE and Steitz JA. Human acidic ribosomal phosphoproteins P0, P1, and P2: analysis of cDNA clones, in vitro synthesis, and assembly. Mol Cell Biol 7:4065-74 (1987) PMID:3323886
